Col6a1 mouse PMID:20951202
GO-CAM causal activity model. Organism: Mus musculus.

Activities:
1. activity of Col6a1 [PMID 20951202]
   occurs in: tendon [PMID 20951202]
   is causally upstream of or within regulation of collagen fibril organization [PMID 20951202]
2. activity of Col6a1 [PMID 20951202]
   occurs in: extracellular matrix [PMID 20951202]
3. activity of Col6a1 [PMID 20951202]
   is causally upstream of or within gene expression [PMID 20951202]

Gene products: Col6a1